A logical model (Homo sapiens)

- E_SARS-CoV-2_space_virion: level 1 if sa1892 = 1 or (sa1601 = 1 or sa2372 = 1 or csa441 = 1) and csa374 = 1 and sa2024 = 1 and sa2025 = 1 and sa2039 = 1; otherwise 0
   inputs: E_endoplasmic_space_reticulum-Golgi_space_intermediate_space_compartment (activates), Nucleocapsid_complex_SARS-CoV-2_space_virion (csa374) (activates), M_SARS-CoV-2_space_virion (activates), Orf7a_SARS-CoV-2_space_virion (activates), E_SARS-CoV-2_space_virion (activates), S2_SARS-CoV-2_space_virion (sa1601) (activates), cholesterol_simple_molecule (activates), S1:NRP1_space_complex_complex (activates)
   PMID 31226023, PMID 32047258, PMID 32142651, PMID 32944968, PMID 32094589
- Host_space_translation_phenotype_epithelial_space_cell: level 1 if sa2356 = 0; otherwise 0
   inputs: Nsp1_endoplasmic_space_reticulum (inhibits)
   PMID 23035226
- Orf8_space_(+)ss_space_sgmRNA_rna: level 1 if sa2349 = 1; otherwise 0
   inputs: Orf8_space_ds_space_sgmRNA_rna (activates)
- Orf3a_space_ds_space_sgmRNA_rna: level 1 if sa2322 = 1 and csa410 = 1; otherwise 0
   inputs: Orf3a_space_(-)ss_space_sgmRNA_rna_epithelial_space_cell (activates), Replication_space_transcription_space_complex_complex_double_space_membrane_space_vesicle_space_viral_space_factory (csa410) (activates)
   PMID 22438542
- Orf7b_space_ds_space_sgmRNA_rna: level 1 if sa2318 = 1 and csa410 = 1; otherwise 0
   inputs: Orf7b_space_(-)ss_space_sgmRNA_rna_epithelial_space_cell (activates), Replication_space_transcription_space_complex_complex_double_space_membrane_space_vesicle_space_viral_space_factory (csa410) (activates)
   PMID 22438542
- Nsp2: level 1 if sa1789 = 1 or sa1790 = 1; otherwise 0
   inputs: pp1a (activates), pp1ab (activates)
   PMID 15564471, PMID 15564471
- S2_SARS-CoV-2_space_virion (sa1601): level 1 if sa2063 = 1 or sa2063 = 1; otherwise 0
   inputs: S2_SARS-CoV-2_space_virion (sa2063) (activates)
   PMID 32047258, PMID 32047258
- E_endosome: level 1 if csa365 = 1 and sa2039 = 1 and sa2025 = 1 and sa2024 = 1 and sa1601 = 1; otherwise 0
   inputs: Nucleocapsid_complex_SARS-CoV-2_space_virion (csa365) (activates), E_SARS-CoV-2_space_virion (activates), Orf7a_SARS-CoV-2_space_virion (activates), M_SARS-CoV-2_space_virion (activates), S2_SARS-CoV-2_space_virion (sa1601) (activates)
   PMID 32047258, PMID 32142651
- Orf7b_rough_space_endoplasmic_space_reticulum: level 1 if sa2106 = 1 and csa428 = 1; otherwise 0
   inputs: Orf7b_space_(+)ss_space_sgmRNA_rna (activates), Host_space_translation_space_complex_complex_rough_space_endoplasmic_space_reticulum (activates)
   PMID 31226023, PMID 27712623
- Nsp10: level 1 if sa2224 = 1 and sa2241 = 1 or sa2229 = 1 and sa2241 = 1; otherwise 0
   inputs: pp1a_space_Nsp6-11 (activates), Nsp5 (activates), pp1ab_space_nsp6-16 (activates)
   PMID 11907209, PMID 11907209
- Orf6_space_space_(+)ss_space_sgmRNA_rna: level 1 if sa2347 = 1; otherwise 0
   inputs: Orf6_space_ds_space_sgmRNA_rna (activates)
- Orf9b_endoplasmic_space_reticulum-Golgi_space_intermediate_space_compartment: level 1 if sa1878 = 1; otherwise 0
   inputs: Orf9b_rough_space_endoplasmic_space_reticulum (activates)
   PMID 31226023
- Orf6_endoplasmic_space_reticulum-Golgi_space_intermediate_space_compartment: level 1 if sa1874 = 1; otherwise 0
   inputs: Orf6_rough_space_endoplasmic_space_reticulum (activates)
   PMID 31226023
- E_space_ds_space_sgmRNA_rna: level 1 if sa2326 = 1 and csa410 = 1; otherwise 0
   inputs: E_space_(-)ss_space_sgmRNA_rna_epithelial_space_cell (activates), Replication_space_transcription_space_complex_complex_double_space_membrane_space_vesicle_space_viral_space_factory (csa410) (activates)
   PMID 11142, PMID 22438542
- Nsp3-4_glycosylated: level 1 if sa2242 = 1 or sa2242 = 1; otherwise 0
   inputs: Nsp3-4 (activates)
   PMID 15564471, PMID 15564471
- Orf6_rough_space_endoplasmic_space_reticulum: level 1 if sa2108 = 1 and csa428 = 1; otherwise 0
   inputs: Orf6_space_space_(+)ss_space_sgmRNA_rna (activates), Host_space_translation_space_complex_complex_rough_space_endoplasmic_space_reticulum (activates)
   PMID 31226023, PMID 27712623
- Nsp16: level 1 if sa2229 = 1 and sa2241 = 1; otherwise 0
   inputs: pp1ab_space_nsp6-16 (activates), Nsp5 (activates)
   PMID 11907209
- Orf14_space_ds_space_sgmRNA_rna: level 1 if sa2319 = 1 and csa410 = 1; otherwise 0
   inputs: Orf14_space_(-)ss_space_sgmRNA_rna_epithelial_space_cell (activates), Replication_space_transcription_space_complex_complex_double_space_membrane_space_vesicle_space_viral_space_factory (csa410) (activates)
   PMID 22438542
- Orf3a_space_(-)ss_space_sgmRNA_rna_epithelial_space_cell: level 1 if sa2328 = 1 and csa410 = 1; otherwise 0
   inputs: (-)ss_space_gRNA_rna (activates), Replication_space_transcription_space_complex_complex_double_space_membrane_space_vesicle_space_viral_space_factory (csa410) (activates)
   PMID 8830530
- Orf7b_endoplasmic_space_reticulum-Golgi_space_intermediate_space_compartment: level 1 if sa1876 = 1; otherwise 0
   inputs: Orf7b_rough_space_endoplasmic_space_reticulum (activates)
   PMID 31226023
- E_rough_space_endoplasmic_space_reticulum: level 1 if sa2111 = 1 and csa428 = 1; otherwise 0
   inputs: E_space_(+)ss_space_sgmRNA_rna (activates), Host_space_translation_space_complex_complex_rough_space_endoplasmic_space_reticulum (activates)
   PMID 31226023, PMID 27712623
- Orf14_space_(-)ss_space_sgmRNA_rna_double_space_membrane_space_vesicle_space_viral_space_factory: level 1 if sa2351 = 1; otherwise 0
   inputs: Orf14_space_ds_space_sgmRNA_rna (activates)
- Orf9b_rough_space_endoplasmic_space_reticulum: level 1 if sa2109 = 1 and csa428 = 1; otherwise 0
   inputs: Orf9b_space_(+)ss_space_sgmRNA_rna (activates), Host_space_translation_space_complex_complex_rough_space_endoplasmic_space_reticulum (activates)
   PMID 31226023, PMID 27712623
- E_space_(-)ss_space_sgmRNA_rna_double_space_membrane_space_vesicle_space_viral_space_factory: level 1 if sa2344 = 1; otherwise 0
   inputs: E_space_ds_space_sgmRNA_rna (activates)
- Nsp3-4: level 1 if sa2244 = 1 or sa2240 = 1; otherwise 0
   inputs: pp1ab_space_Nsp3-16_endoplasmic_space_reticulum (sa2244) (activates), pp1a_space_Nsp3-11_endoplasmic_space_reticulum (sa2240) (activates)
   PMID 21203998, PMID 15564471, PMID 21203998, PMID 15564471
- Nsp14: level 1 if sa2229 = 1 and sa2241 = 1; otherwise 0
   inputs: pp1ab_space_nsp6-16 (activates), Nsp5 (activates)
   PMID 11907209
- Orf14_space_(-)ss_space_sgmRNA_rna_epithelial_space_cell: level 1 if sa2328 = 1 and csa410 = 1; otherwise 0
   inputs: (-)ss_space_gRNA_rna (activates), Replication_space_transcription_space_complex_complex_double_space_membrane_space_vesicle_space_viral_space_factory (csa410) (activates)
   PMID 8830530
- Nsp13: level 1 if sa2229 = 1 and sa2241 = 1; otherwise 0
   inputs: pp1ab_space_nsp6-16 (activates), Nsp5 (activates)
   PMID 11907209
- Orf7a_endosome: level 1 if csa365 = 1 and sa2039 = 1 and sa2025 = 1 and sa2024 = 1 and sa1601 = 1; otherwise 0
   inputs: Nucleocapsid_complex_SARS-CoV-2_space_virion (csa365) (activates), E_SARS-CoV-2_space_virion (activates), Orf7a_SARS-CoV-2_space_virion (activates), M_SARS-CoV-2_space_virion (activates), S2_SARS-CoV-2_space_virion (sa1601) (activates)
   PMID 32047258, PMID 32142651
- ACE2_default_compartment: level 1 if (sa1921 = 1 or sa1537 = 1) and csa368 = 1 and sa1544 = 0; otherwise 0
   inputs: ACE2:SPIKE_space_complex_complex_SARS-CoV-2_space_virion (csa368) (activates), FURIN (activates), TMPRSS2 (activates), Camostat_space_mesylate_drug (inhibits)
   PMID 32142651, PMID 32362314
- Orf14_rough_space_endoplasmic_space_reticulum: level 1 if sa2110 = 1 and csa428 = 1; otherwise 0
   inputs: Orf14_space_(+)ss_space_sgmRNA_rna (activates), Host_space_translation_space_complex_complex_rough_space_endoplasmic_space_reticulum (activates)
   PMID 31226023, PMID 27712623
- S_space_(-)ss_space_sgmRNA_rna_double_space_membrane_space_vesicle_space_viral_space_factory: level 1 if sa2345 = 1; otherwise 0
   inputs: S_space_ds_space_sgmRNA_rna (activates)
- S2_SARS-CoV-2_space_virion (sa2063): level 1 if (sa1921 = 1 or sa1537 = 1) and csa368 = 1 and sa1544 = 0 or (sa1524 = 1 or sa1525 = 1) and csa431 = 1; otherwise 0
   inputs: ACE2:SPIKE_space_complex_complex_SARS-CoV-2_space_virion (csa368) (activates), FURIN (activates), TMPRSS2 (activates), Camostat_space_mesylate_drug (inhibits), ACE2:SPIKE_space_complex_complex_SARS-CoV-2_space_virion (csa431) (activates), CTSB (activates), CTSL (activates)
   PMID 32142651, PMID 32362314, PMID 32142651
- ACE2_epithelial_space_cell (sa2238): level 1 if (sa1921 = 1 or sa1537 = 1) and csa368 = 1 and sa1544 = 0; otherwise 0
   inputs: ACE2:SPIKE_space_complex_complex_SARS-CoV-2_space_virion (csa368) (activates), FURIN (activates), TMPRSS2 (activates), Camostat_space_mesylate_drug (inhibits)
   PMID 32142651, PMID 32362314
- pp1ab_space_Nsp3-16_endoplasmic_space_reticulum (sa2221): level 1 if sa1790 = 1; otherwise 0
   inputs: pp1ab (activates)
   PMID 15564471
- Nsp11: level 1 if sa2224 = 1 and sa2241 = 1; otherwise 0
   inputs: pp1a_space_Nsp6-11 (activates), Nsp5 (activates)
   PMID 11907209
- Nsp12: level 1 if sa2229 = 1 and sa2241 = 1; otherwise 0
   inputs: pp1ab_space_nsp6-16 (activates), Nsp5 (activates)
   PMID 11907209
- S_space_(-)ss_space_sgmRNA_rna_epithelial_space_cell: level 1 if sa2328 = 1 and csa410 = 1; otherwise 0
   inputs: (-)ss_space_gRNA_rna (activates), Replication_space_transcription_space_complex_complex_double_space_membrane_space_vesicle_space_viral_space_factory (csa410) (activates)
   PMID 8830530
- Orf7b_space_(+)ss_space_sgmRNA_rna: level 1 if sa2352 = 1; otherwise 0
   inputs: Orf7b_space_ds_space_sgmRNA_rna (activates)
- Orf3a_endoplasmic_space_reticulum-Golgi_space_intermediate_space_compartment: level 1 if sa1873 = 1; otherwise 0
   inputs: Orf3a_rough_space_endoplasmic_space_reticulum (activates)
   PMID 31226023
- S_endoplasmic_space_reticulum-Golgi_space_intermediate_space_compartment: level 1 if sa1688 = 1; otherwise 0
   inputs: S_rough_space_endoplasmic_space_reticulum (activates)
   PMID 31226023
- cellular_space_response_space_to_space_exogenous_space_dsRNA_phenotype: level 1 if sa2205 = 0; otherwise 0
   inputs: Nsp15 (inhibits)
   PMID 28484023
- Orf7b_space_(-)ss_space_sgmRNA_rna_double_space_membrane_space_vesicle_space_viral_space_factory: level 1 if sa2352 = 1; otherwise 0
   inputs: Orf7b_space_ds_space_sgmRNA_rna (activates)
- Nsp6: level 1 if sa2229 = 1 and sa2241 = 1 or sa2224 = 1 and sa2241 = 1; otherwise 0
   inputs: pp1ab_space_nsp6-16 (activates), Nsp5 (activates), pp1a_space_Nsp6-11 (activates)
   PMID 11907209, PMID 11907209
- S_space_(+)ss_space_sgmRNA_rna: level 1 if sa2345 = 1; otherwise 0
   inputs: S_space_ds_space_sgmRNA_rna (activates)
- E_space_(-)ss_space_sgmRNA_rna_epithelial_space_cell: level 1 if sa2328 = 1 and csa410 = 1; otherwise 0
   inputs: (-)ss_space_gRNA_rna (activates), Replication_space_transcription_space_complex_complex_double_space_membrane_space_vesicle_space_viral_space_factory (csa410) (activates)
   PMID 8830530
- pp1a_space_Nsp3-11_endoplasmic_space_reticulum (sa2220): level 1 if sa1789 = 1; otherwise 0
   inputs: pp1a (activates)
   PMID 15564471
- (-)ss_space_gRNA_rna: level 1 if sa1675 = 1 and csa410 = 1 or sa2342 = 1; otherwise 0
   inputs: (+)ss_space_gRNA_rna_epithelial_space_cell (activates), Replication_space_transcription_space_complex_complex_double_space_membrane_space_vesicle_space_viral_space_factory (csa410) (activates), ds_space_gRNA_rna (activates)
   PMID 22438542
- N_epithelial_space_cell (sa1667): level 1 if csa369 = 1 or sa1962 = 1 and csa429 = 1; otherwise 0
   inputs: Nucleocapsid_complex_epithelial_space_cell (activates), N_space_(+)ss_space_sgmRNA_rna (activates), Host_space_translation_space_complex_complex_double_space_membrane_space_vesicle_space_viral_space_factory (activates)
   PMID 31226023
   SARS-CoV-2 (+)gRNA: NC_045512.2 N: P0DTC9
- Orf3a_space_(+)ss_space_sgmRNA_rna: level 1 if sa2348 = 1; otherwise 0
   inputs: Orf3a_space_ds_space_sgmRNA_rna (activates)
- Nsp1_epithelial_space_cell: level 1 if sa1790 = 1; otherwise 0
   inputs: pp1ab (activates)
   PMID 15564471
- Nsp15: level 1 if sa2229 = 1 and sa2241 = 1; otherwise 0
   inputs: pp1ab_space_nsp6-16 (activates), Nsp5 (activates)
   PMID 11907209
- Orf14_space_(+)ss_space_sgmRNA_rna: level 1 if sa2351 = 1; otherwise 0
   inputs: Orf14_space_ds_space_sgmRNA_rna (activates)
- M_space_(-)ss_space_sgmRNA_rna_epithelial_space_cell: level 1 if sa2328 = 1 and csa410 = 1; otherwise 0
   inputs: (-)ss_space_gRNA_rna (activates), Replication_space_transcription_space_complex_complex_double_space_membrane_space_vesicle_space_viral_space_factory (csa410) (activates)
   PMID 8830530
- M_endosome: level 1 if csa365 = 1 and sa2039 = 1 and sa2025 = 1 and sa2024 = 1 and sa1601 = 1; otherwise 0
   inputs: Nucleocapsid_complex_SARS-CoV-2_space_virion (csa365) (activates), E_SARS-CoV-2_space_virion (activates), Orf7a_SARS-CoV-2_space_virion (activates), M_SARS-CoV-2_space_virion (activates), S2_SARS-CoV-2_space_virion (sa1601) (activates)
   PMID 32047258, PMID 32142651
- N_space_ds_space_sgmRNA_rna: level 1 if sa2353 = 1 and csa410 = 1; otherwise 0
   inputs: N_space_space_(-)ss_space_sgmRNA_rna (activates), Replication_space_transcription_space_complex_complex_double_space_membrane_space_vesicle_space_viral_space_factory (csa410) (activates)
   PMID 22438542
- Orf7a_space_(-)ss_space_sgmRNA_rna_double_space_membrane_space_vesicle_space_viral_space_factory: level 1 if sa2346 = 1; otherwise 0
   inputs: Orf7a_space_ds_space_sgmRNA_rna (activates)
- Nsp7: level 1 if sa2229 = 1 and sa2241 = 1 or sa2224 = 1 and sa2241 = 1; otherwise 0
   inputs: pp1ab_space_nsp6-16 (activates), Nsp5 (activates), pp1a_space_Nsp6-11 (activates)
   PMID 11907209, PMID 11907209
- Orf8_space_(-)ss_space_sgmRNA_rna_epithelial_space_cell: level 1 if sa2328 = 1 and csa410 = 1; otherwise 0
   inputs: (-)ss_space_gRNA_rna (activates), Replication_space_transcription_space_complex_complex_double_space_membrane_space_vesicle_space_viral_space_factory (csa410) (activates)
   PMID 8830530
- Orf7a_rough_space_endoplasmic_space_reticulum: level 1 if sa2105 = 1 and csa428 = 1; otherwise 0
   inputs: Orf7a_space_(+)ss_space_sgmRNA_rna (activates), Host_space_translation_space_complex_complex_rough_space_endoplasmic_space_reticulum (activates)
   PMID 31226023, PMID 27712623
- E_space_(+)ss_space_sgmRNA_rna: level 1 if sa2344 = 1; otherwise 0
   inputs: E_space_ds_space_sgmRNA_rna (activates)
- Orf7a_epithelial_space_cell: level 1 if (sa1601 = 1 or sa2372 = 1 or csa441 = 1) and csa374 = 1 and sa2024 = 1 and sa2025 = 1 and sa2039 = 1; otherwise 0
   inputs: Nucleocapsid_complex_SARS-CoV-2_space_virion (csa374) (activates), M_SARS-CoV-2_space_virion (activates), Orf7a_SARS-CoV-2_space_virion (activates), E_SARS-CoV-2_space_virion (activates), S2_SARS-CoV-2_space_virion (sa1601) (activates), cholesterol_simple_molecule (activates), S1:NRP1_space_complex_complex (activates)
   PMID 32047258, PMID 32142651, PMID 32944968, PMID 32094589
- pp1ab: level 1 if sa1675 = 1 and csa427 = 1; otherwise 0
   inputs: (+)ss_space_gRNA_rna_epithelial_space_cell (activates), Host_space_translation_space_complex_complex_epithelial_space_cell (activates)
   PMID 31226023, PMID 27712623
- pp1ab_space_nsp6-16: level 1 if sa2244 = 1; otherwise 0
   inputs: pp1ab_space_Nsp3-16_endoplasmic_space_reticulum (sa2244) (activates)
   PMID 21203998, PMID 15564471
- Orf7a_endoplasmic_space_reticulum-Golgi_space_intermediate_space_compartment: level 1 if sa1875 = 1; otherwise 0
   inputs: Orf7a_rough_space_endoplasmic_space_reticulum (activates)
   PMID 31226023
- Orf8_space_(-)ss_space_sgmRNA_rna_double_space_membrane_space_vesicle_space_viral_space_factory: level 1 if sa2349 = 1; otherwise 0
   inputs: Orf8_space_ds_space_sgmRNA_rna (activates)
- Orf9b_space_(+)ss_space_sgmRNA_rna: level 1 if sa2350 = 1; otherwise 0
   inputs: Orf9b_space_ds_space_sgmRNA_rna (activates)
- Orf7a_space_(-)ss_space_sgmRNA_rna_epithelial_space_cell: level 1 if sa2328 = 1 and csa410 = 1; otherwise 0
   inputs: (-)ss_space_gRNA_rna (activates), Replication_space_transcription_space_complex_complex_double_space_membrane_space_vesicle_space_viral_space_factory (csa410) (activates)
   PMID 8830530
- Orf6_space_ds_space_sgmRNA_rna: level 1 if sa2323 = 1 and csa410 = 1; otherwise 0
   inputs: Orf6_space_(-)ss_space_sgmRNA_rna_epithelial_space_cell (activates), Replication_space_transcription_space_complex_complex_double_space_membrane_space_vesicle_space_viral_space_factory (csa410) (activates)
   PMID 22438542
- Nsp5: level 1 if sa2244 = 1 or sa2240 = 1; otherwise 0
   inputs: pp1ab_space_Nsp3-16_endoplasmic_space_reticulum (sa2244) (activates), pp1a_space_Nsp3-11_endoplasmic_space_reticulum (sa2240) (activates)
   PMID 21203998, PMID 15564471, PMID 21203998, PMID 15564471
- S1_default_compartment: level 1 if (sa1921 = 1 or sa1537 = 1) and csa368 = 1 and sa1544 = 0; otherwise 0
   inputs: ACE2:SPIKE_space_complex_complex_SARS-CoV-2_space_virion (csa368) (activates), FURIN (activates), TMPRSS2 (activates), Camostat_space_mesylate_drug (inhibits)
   PMID 32142651, PMID 32362314
- ds_space_gRNA_rna: level 1 if sa2328 = 1 and csa410 = 1; otherwise 0
   inputs: (-)ss_space_gRNA_rna (activates), Replication_space_transcription_space_complex_complex_double_space_membrane_space_vesicle_space_viral_space_factory (csa410) (activates)
   PMID 22438542
- M_space_ds_space_sgmRNA_rna: level 1 if sa2327 = 1 and csa410 = 1; otherwise 0
   inputs: M_space_(-)ss_space_sgmRNA_rna_epithelial_space_cell (activates), Replication_space_transcription_space_complex_complex_double_space_membrane_space_vesicle_space_viral_space_factory (csa410) (activates)
   PMID 22438542
- pp1a: level 1 if sa1675 = 1 and csa427 = 1; otherwise 0
   inputs: (+)ss_space_gRNA_rna_epithelial_space_cell (activates), Host_space_translation_space_complex_complex_epithelial_space_cell (activates)
   PMID 31226023, PMID 27712623
- N_space_space_(-)ss_space_sgmRNA_rna: level 1 if sa2328 = 1 and csa410 = 1; otherwise 0
   inputs: (-)ss_space_gRNA_rna (activates), Replication_space_transcription_space_complex_complex_double_space_membrane_space_vesicle_space_viral_space_factory (csa410) (activates)
   PMID 8830530
- pp1ab_space_Nsp3-16_endoplasmic_space_reticulum (sa2244): level 1 if sa2221 = 1; otherwise 0
   inputs: pp1ab_space_Nsp3-16_endoplasmic_space_reticulum (sa2221) (activates)
   PMID 21203998
- Nsp8_endoplasmic_space_reticulum: level 1 if sa2229 = 1 and sa2241 = 1; otherwise 0
   inputs: pp1ab_space_nsp6-16 (activates), Nsp5 (activates)
   PMID 11907209
- Orf3a_space_(-)ss_space_sgmRNA_rna_double_space_membrane_space_vesicle_space_viral_space_factory: level 1 if sa2348 = 1; otherwise 0
   inputs: Orf3a_space_ds_space_sgmRNA_rna (activates)
- Nsp1_endoplasmic_space_reticulum: level 1 if sa1789 = 1; otherwise 0
   inputs: pp1a (activates)
   PMID 15564471
- Orf3a_rough_space_endoplasmic_space_reticulum: level 1 if sa2104 = 1 and csa428 = 1; otherwise 0
   inputs: Orf3a_space_(+)ss_space_sgmRNA_rna (activates), Host_space_translation_space_complex_complex_rough_space_endoplasmic_space_reticulum (activates)
   PMID 31226023, PMID 27712623
- M_rough_space_endoplasmic_space_reticulum: level 1 if sa2113 = 1 and csa428 = 1; otherwise 0
   inputs: M_space_(+)ss_space_sgmRNA_rna (activates), Host_space_translation_space_complex_complex_rough_space_endoplasmic_space_reticulum (activates)
   PMID 31226023, PMID 27712623
- Orf9b_space_(-)ss_space_sgmRNA_rna_epithelial_space_cell: level 1 if sa2328 = 1 and csa410 = 1; otherwise 0
   inputs: (-)ss_space_gRNA_rna (activates), Replication_space_transcription_space_complex_complex_double_space_membrane_space_vesicle_space_viral_space_factory (csa410) (activates)
   PMID 8830530
- S_space_ds_space_sgmRNA_rna: level 1 if sa2325 = 1 and csa410 = 1; otherwise 0
   inputs: S_space_(-)ss_space_sgmRNA_rna_epithelial_space_cell (activates), Replication_space_transcription_space_complex_complex_double_space_membrane_space_vesicle_space_viral_space_factory (csa410) (activates)
   PMID 11142, PMID 22438542
- Orf9b_space_ds_space_sgmRNA_rna: level 1 if sa2320 = 1 and csa410 = 1; otherwise 0
   inputs: Orf9b_space_(-)ss_space_sgmRNA_rna_epithelial_space_cell (activates), Replication_space_transcription_space_complex_complex_double_space_membrane_space_vesicle_space_viral_space_factory (csa410) (activates)
   PMID 22438542
- Orf8_space_ds_space_sgmRNA_rna: level 1 if sa2321 = 1 and csa410 = 1; otherwise 0
   inputs: Orf8_space_(-)ss_space_sgmRNA_rna_epithelial_space_cell (activates), Replication_space_transcription_space_complex_complex_double_space_membrane_space_vesicle_space_viral_space_factory (csa410) (activates)
   PMID 22438542
- M_space_(-)ss_space_sgmRNA_rna_double_space_membrane_space_vesicle_space_viral_space_factory: level 1 if sa2343 = 1; otherwise 0
   inputs: M_space_ds_space_sgmRNA_rna (activates)
- Orf7a_space_ds_space_sgmRNA_rna: level 1 if sa2324 = 1 and csa410 = 1; otherwise 0
   inputs: Orf7a_space_(-)ss_space_sgmRNA_rna_epithelial_space_cell (activates), Replication_space_transcription_space_complex_complex_double_space_membrane_space_vesicle_space_viral_space_factory (csa410) (activates)
   PMID 22438542
- Orf7b_space_(-)ss_space_sgmRNA_rna_epithelial_space_cell: level 1 if sa2328 = 1 and csa410 = 1; otherwise 0
   inputs: (-)ss_space_gRNA_rna (activates), Replication_space_transcription_space_complex_complex_double_space_membrane_space_vesicle_space_viral_space_factory (csa410) (activates)
   PMID 8830530
- Orf6_space_(-)ss_space_sgmRNA_rna_epithelial_space_cell: level 1 if sa2328 = 1 and csa410 = 1; otherwise 0
   inputs: (-)ss_space_gRNA_rna (activates), Replication_space_transcription_space_complex_complex_double_space_membrane_space_vesicle_space_viral_space_factory (csa410) (activates)
   PMID 8830530
- N_space_(-)ss_space_sgmRNA_rna: level 1 if sa2354 = 1; otherwise 0
   inputs: N_space_ds_space_sgmRNA_rna (activates)
- Host_space_translation_phenotype_endoplasmic_space_reticulum: level 1 if sa2216 = 0; otherwise 0
   inputs: Nsp1_epithelial_space_cell (inhibits)
   PMID 23035226
- (+)ss_space_gRNA_rna_epithelial_space_cell: level 1 if csa369 = 1; otherwise 0
   inputs: Nucleocapsid_complex_epithelial_space_cell (activates)
   PMID 31226023
   SARS-CoV-2 (+)gRNA: NC_045512.2 N: P0DTC9
- N_epithelial_space_cell (sa1887): level 1 if sa1667 = 1; otherwise 0
   inputs: N_epithelial_space_cell (sa1667) (activates)
   PMID 28720894
- Orf8_endoplasmic_space_reticulum-Golgi_space_intermediate_space_compartment: level 1 if sa1879 = 1; otherwise 0
   inputs: Orf8_rough_space_endoplasmic_space_reticulum (activates)
   PMID 31226023
- E_endoplasmic_space_reticulum-Golgi_space_intermediate_space_compartment: level 1 if sa1687 = 1; otherwise 0
   inputs: E_rough_space_endoplasmic_space_reticulum (activates)
   PMID 31226023
- S_rough_space_endoplasmic_space_reticulum: level 1 if sa2112 = 1 and csa428 = 1; otherwise 0
   inputs: S_space_(+)ss_space_sgmRNA_rna (activates), Host_space_translation_space_complex_complex_rough_space_endoplasmic_space_reticulum (activates)
   PMID 31226023, PMID 27712623
- Nsp4: level 1 if sa2365 = 1 or sa2365 = 1; otherwise 0
   inputs: Nsp3-4_glycosylated (activates)
   PMID 15564471, PMID 15564471
- Orf14_endoplasmic_space_reticulum-Golgi_space_intermediate_space_compartment: level 1 if sa1877 = 1; otherwise 0
   inputs: Orf14_rough_space_endoplasmic_space_reticulum (activates)
   PMID 31226023
- Orf8_rough_space_endoplasmic_space_reticulum: level 1 if sa2107 = 1 and csa428 = 1; otherwise 0
   inputs: Orf8_space_(+)ss_space_sgmRNA_rna (activates), Host_space_translation_space_complex_complex_rough_space_endoplasmic_space_reticulum (activates)
   PMID 31226023, PMID 27712623

This is 938 (SBML model, repository marinaEM/Hipathia_IFN1_Renin-Angiotensin_analysis).

Organism: Homo sapiens (part 2 of 2)